sept15 (ZFIN:ZDB-GENE-061103-265)
Organism: Danio rerio
Type: Gene Ontology causal activity model

Annotated activities:
- septin15 acts causally upstream of or within cilium assembly [mutant phenotype: PMID 24496452]
- septin15 acts causally upstream of or within defense response to bacterium [mutant phenotype: PMID 28650995]
- septin15 acts causally upstream of or within cardiac muscle contraction [mutant phenotype: PMID 28341635]
- septin15 acts causally upstream of or within pronephros morphogenesis [mutant phenotype: PMID 24496452]
- septin15 acts causally upstream of or within cardiac myofibril assembly [mutant phenotype: PMID 28341635]
- septin15 acts causally upstream of or within endocrine pancreas development [mutant phenotype: PMID 27114183]